L-arginine degradation via AST pathway in Salmonella paratyphi C (strain RKS4594)

Class: Amino-acid degradation

Sub-pathway: L-glutamate and succinate from L-arginine
Step 3 of 5: Succinylornithine transaminase, gene astC (SPC_2428), UniProt C0Q6X9, EC 2.6.1.81
  N(2)-succinyl-L-ornithine + 2-oxoglutarate = N-succinyl-L-glutamate 5-semialdehyde + L-glutamate [RHEA:16953]
  Cofactors: pyridoxal 5'-phosphate
  Function: Catalyzes the transamination of N(2)-succinylornithine and alpha-ketoglutarate into N(2)-succinylglutamate semialdehyde and glutamate. Can also act as an acetylornithine aminotransferase.
  Evidence for the pathway: by sequence model
Step 4 of 5: N-succinylglutamate 5-semialdehyde dehydrogenase, gene astD (SPC_2426), UniProt C0Q6X8, EC 1.2.1.71
  N-succinyl-L-glutamate 5-semialdehyde + NAD(+) + H2O = N-succinyl-L-glutamate + NADH + 2 H(+) [RHEA:10812]
  Function: Catalyzes the NAD-dependent reduction of succinylglutamate semialdehyde into succinylglutamate.
  Evidence for the pathway: by sequence model
Step 5 of 5: Succinylglutamate desuccinylase, gene astE (SPC_2424), UniProt C0Q6X7, EC 3.5.1.96
  N-succinyl-L-glutamate + H2O = L-glutamate + succinate [RHEA:15169]
  Cofactors: Zn(2+)
  Function: Transforms N(2)-succinylglutamate into succinate and glutamate.
  Evidence for the pathway: by sequence model
